# Gpihbp1
Organism: Mus musculus
Protein name: Glycosylphosphatidylinositol-anchored high density lipoprotein-binding protein 1

Ligands in cell-cell communication lists:
1. Lpl (Lipoprotein lipase): listed by Baccin 2020, Cain 2020, ConnectomeDB2025, OmniPath ligrecextra, Skelly 2018; inferred from the human pair; ecm ligand; curators' verdict: correct; PMID 17403372, 30218660, 20124439, 30559189, 31072929
2. Angptl4 (Angiopoietin-related protein 4): listed by CellTalkDB; PMID 32029511
3. Angptl8 (Angiopoietin-like protein 8): listed by CellTalkDB; PMID 32029511
4. Apoc3 (Apolipoprotein C-III): listed by CellTalkDB; PMID 28694296